Reaction: (R)-lactate (MNXM1371362) + methylmenaquinone 7 (MNXM1755) = methymenaquinol 7 (MNXM1843) + pyruvate (MNXM23)
Not balanced or not checked.

The same reaction in each source database:
- ModelSEED: D-Lactate + methylmenaquinone 7 = Pyruvate + methymenaquinol 7

Names: D-lactate dehydrogenase; LDH_D5; D-lactate dehydrogenase (cytochrome)
EC numbers: 1.1.2.4 (D-lactate dehydrogenase (cytochrome))
Source identifiers: ModelSEED rxn13718
MetaNetX MNXR137668
